Adamts20 (MGI:MGI:2660628)
GO-CAM causal activity model. Organism: Mus musculus.

Annotated activities:
- Adamts20 has endopeptidase activity [direct assay: PMID 18454205]
- Adamts20 has metalloendopeptidase activity [direct assay: PMID 12562771]
- Adamts20 acts causally upstream of or within positive regulation of signal transduction [mutant phenotype: PMID 18454205]
- Adamts20 acts causally upstream of or within proteolysis [direct assay: PMID 12562771]
- Adamts20 acts causally upstream of or within positive regulation of melanocyte differentiation (occurs in skin) [genetic interaction, mutant phenotype: PMID 18454205]
- Adamts20 acts causally upstream of or within negative regulation of apoptotic process [mutant phenotype: PMID 18454205]
- Adamts20 acts causally upstream of or within regulation of developmental pigmentation [genetic interaction: PMID 18454205]
- Adamts20 acts causally upstream of or within extracellular matrix organization [direct assay: PMID 18454205]
Other statements:
- Adamts20 (located in extracellular region) [direct assay: PMID 18454205]